Organism: Homo sapiens
Location: Cell membrane; Multi-pass membrane protein
General function: Involved in G-protein coupled receptor protein signaling pathway
Specific function: Orphan receptor. Probably involved in the function of nociceptive neurons. May regulate nociceptor function and/or development, including the sensation or modulation of pain. Cortistatin-14 seems to be a high potency ligand at this receptor. Cortistatin has several biological functions including roles in sleep regulation locomotor activity, and cortical function. In receptor-expressing cells, cortistatin-stimulated increases in intracellular Ca(2+) but had no effect on basal or forskolin- stimulated cAMP levels, suggesting that this receptor is G(q)- coupled
Domains: 7tm_1 (PF00001)

## Associated metabolites
Cyclic AMP

## Gene Ontology
Component: cell part; integral to membrane; intrinsic to membrane; membrane part
Process: signaling; signaling pathway; cell surface receptor linked signaling pathway; g-protein coupled receptor protein signaling pathway

## References
PMID 15489334, PMID 12044878, PMID 11551509, PMID 15862286, PMID 12915402

Protein: Mas-related G-protein coupled receptor member X2 (gene MRGPRX2, UniProt Q96LB1, HMDBP08151, locus 11p15.1)